iJN678: genome-scale metabolic model of Synechocystis sp. PCC 6803
A model in the BiGG Models knowledgebase.

The model has 863 reactions, 795 metabolites and 622 genes. Metabolites by compartment: cytosol 680, periplasm 56, extracellular space 49, thylakoid 10.

Subsystems (reactions, genes):
- Transport: 109, 94
- Fatty acid biosynthesis: 102, 15
- Extracellular exchange: 49, 0
- Porphyrin and chlorophyll metabolism: 48, 47
- Purine metabolism: 38, 35
- Arginine and proline metabolism: 31, 26
- Glycolysis/Gluconeogenesis: 28, 23
- Phenylalanine tyrosine and tryptophan biosynthesis: 27, 30
- Pyrimidine metabolism: 27, 19
- Galactolipids metabolism: 27, 1
- Sulfur Cysteine and methionine metabolism: 19, 18
- Oxidative phosphorylation: 17, 60
- Glyoxylate and dicarboxylate metabolism: 16, 20
- Valine leucine and isoleucine biosynthesis: 16, 13
- Pyruvate metabolism: 15, 21
- Folate biosynthesis: 15, 7
- Ubiquinone and other pterpenoids biosynthesis: 14, 11
- Reactions with no subsystem: 13, 72
- Carotenoid Biosynthesis: 13, 5
- Pentose phosphate pathway: 13, 11
- Nitrogen metabolism: 12, 12
- Alanine, aspartate and glutamate metabolism: 12, 12
- Starch and sucrose metabolism: 12, 9
- Histidine metabolism: 11, 10
- Lysine metabolism: 11, 10
- Riboflavin metabolism: 10, 6
- Peptidoglycan biosynthesis: 10, 8
- Sulfolipid Biosynthesis: 10, 2
- Terpenoid backbone biosynthesis: 9, 7
- Pantothenate and CoA biosynthesis: 9, 8
- Nicotinate and nicotinamide metabolism: 8, 8
- Urea cycle and metabolism of amino groups: 8, 8
- Fructose and mannose metabolism: 8, 10
- Glutamate metabolism: 8, 10
- Others: 7, 2
- Citrate cycle (TCA cycle): 6, 7
- Glycerolipid metabolism: 6, 6
- Sterol biosynthesis: 6, 6
- Thiamine metabolism: 6, 5
- Aminosugars metabolism: 6, 6
- Carbon fixation: 6, 8
- Lipopolysaccharide biosynthesis: 5, 4
- Vitamin B6 metabolism: 5, 2
- Nucleotide sugars metabolism: 4, 5
- Intracellular source/sink: 4, 0
- Intracellular demand: 4, 0
- PHB byosynthesis: 3, 4
- Biotin metabolism: 3, 3
- C5-Branched dibasic acid metabolism: 3, 5
- Glutathione metabolism: 3, 4
- Biomass and maintenance functions: 3, 0
- Steroid biosynthesis: 3, 2
- Cyanophycin metabolism: 2, 2
- Inositol phosphate metabolism: 2, 3
- Hydrogen production: 1, 5

Biomass reaction Autotrophic Biomass Ecuation: 0.000223 10-Formyltetrahydrofolate [cytosol] + 0.000223 5-Methyltetrahydrofolate [cytosol] + 0.000279 Acetyl-CoA [cytosol] + 0.000223 Adenosylcobalamin [cytosol] + 0.39075 L-Alanine [cytosol] + 0.000223 S-Adenosyl-L-methionine [cytosol] + 0.23195 L-Arginine [cytosol] + 0.18658 L-Asparagine [cytosol] + 0.23149 L-Aspartate [cytosol] + 53.4862 ATP [cytosol] + 0.00026324 Alpha-Tocopherol [cytosol] + 1.4478e-05 Beta-Tocopherol [cytosol] + 0.004512 Calcium [cytosol] + 0.0034222 Beta-Carotene [cytosol] + 0.021191 Chlorophyll a [cytosol] + 0.000223 Chorismate [cytosol] + 0.0001675 Coenzyme A [cytosol] + 0.0030293 Co2+ [cytosol] + 0.1241 CTP [cytosol] + 0.003008 Copper [cytosol] + 0.045834 L-Cysteine [cytosol] + 0.026311 DATP [cytosol] + 0.024022 DCTP [cytosol] + 0.020767 Digalactosyl-diacylglycerol(n-C16) [cytosol] + 0.0015338 Digalactosyl-diacylglycerol(n-C16 1) [cytosol] + 0.0003552 Digalactosyl-diacylglycerol(n-C18 0) [cytosol] + 0.00046418 Digalactosyl-diacylglycerol(n-C18 1) [cytosol] + 0.00046418 Digalactosyl-diacylglycerol(n-C18 1) [cytosol] + 0.0053017 Digalactosyl-diacylglycerol(n-C18 2) [cytosol] + 0.011532 Digalactosyl-diacylglycerol(n-C18 3) [cytosol] + 0.00015136 Digalactosyl-diacylglycerol(n-C18 3) [cytosol] + 0.00062563 Digalactosyl-diacylglycerol(n-C18 4) [cytosol] + 0.024092 DGTP [cytosol] + 0.00022376 Delta-Tocopherol [cytosol] + 0.026402 DTTP [cytosol] + 0.0025182 Echinenone [cytosol] + 0.0002233 Flavin adenine dinucleotide oxidized [cytosol] + 0.006816 Fe2+ [cytosol] + 0.006816 Iron (Fe3+) [cytosol] + 0.0016142 Gamma-Carotene [cytosol] + 0.25602 L-Glutamine [cytosol] + 0.27871 L-Glutamate [cytosol] + 0.33982 Glycine [cytosol] + 0.21031 Glycogen [cytosol] + 0.000223 Reduced glutathione [cytosol] + 1.4478e-05 Gamma-Tocopherol [cytosol] + 0.13259 GTP [cytosol] + 48.7499 H2O [cytosol] + 0.000223 Heme A C49H55FeN4O6 [cytosol] + 0.000223 Heme O [cytosol] + 0.085649 L-Histidine [cytosol] + 0.28889 L-Isoleucine [cytosol] + 0.1692 Potassium [cytosol] + 0.52501 L-Leucine [cytosol] + 0.025228 Lipid A Disaccharide [cytosol] + 0.1926 L-Lysine [cytosol] + 3.1267e-05 Malonyl CoA [cytosol] + 0.090279 L-Methionine [cytosol] + 0.0075733 Magnesium [cytosol] + 0.030329 1,2-Diacyl-3-beta-D-galactosyl-sn-glycerol (n-C16) [cytosol] + 0.0017653 1,2-Diacyl-3-beta-D-galactosyl-sn-glycerol (n-C16 1) [cytosol] + 7.8137e-05 1,2-Diacyl-3-beta-D-galactosyl-sn-glycerol (n-C18 0) [cytosol] + 0.00072349 1,2-Diacyl-3-beta-D-galactosyl-sn-glycerol (n-C18 1) [cytosol] + 0.00072349 1,2-Diacyl-3-beta-D-galactosyl-sn-glycerol (n-C18 1) [cytosol] + 0.0096572 1,2-Diacyl-3-beta-D-galactosyl-sn-glycerol (n-C18 2) [cytosol] + 0.014397 1,2-Diacyl-3-beta-D-galactosyl-sn-glycerol (n-C18 3) [cytosol] + 7.2349e-05 1,2-Diacyl-3-beta-D-galactosyl-sn-glycerol (n-C18 3) [cytosol] + 0.00043409 1,2-Diacyl-3-beta-D-galactosyl-sn-glycerol (n-C18 4) [cytosol] + 0.0002233 5,10-Methylenetetrahydrofolate [cytosol] + 0.003029 Manganese [cytosol] + 0.0030293 Molybdate [cytosol] + 0.003787 Sodium [cytosol] + 0.0017867 Nicotinamide adenine dinucleotide [cytosol] + 4.4667e-05 Nicotinamide adenine dinucleotide - reduced [cytosol] + 0.00011167 Nicotinamide adenine dinucleotide phosphate [cytosol] + 0.000335 Nicotinamide adenine dinucleotide phosphate - reduced [cytosol] + 0.01136 Ammonium [cytosol] + 0.025228 Peptidoglycan subunit of Synechocystis sp. PCC8603 [periplasm] + 0.0079965 Phosphatidylglycerol (dihexadecanoyl, n-C16:0) [cytosol] + 0.00013632 Phosphatidylglycerol (dihexadec-9-enoyl, n-C16:1) [cytosol] + 0.00027416 Phosphatidylglycerol (dioctadecanoyl, n-C18:0) [cytosol] + 0.00051025 Phosphatidylglycerol (dioctadec-9-enoyl, n-C18 1) [cytosol] + 0.00051025 Phosphatidylglycerol (dioctadec-11-enoyl, n-C18:1) [cytosol] + 0.0051823 Phosphatidylglycerol (dioctadec-9-12-dienoyl, n-C18 2) [cytosol] + 1e-06 Phosphatidylglycerol (dioctadec-6-9-12-trienoyl, n-C18 3) [cytosol] + 0.0012947 Phosphatidylglycerol (dioctadec-9-12-15-trienoyl, n-C18 3) [cytosol] + 1e-06 Phosphatidylglycerol (dioctadec-6-9-12-15-tetraenoyl, n-C18 4) [cytosol] + 0.18473 L-Phenylalanine [cytosol] + 0.00022333 Protoheme [cytosol] + 0.0016444 Phylloquinone [cytosol] + 0.23611 L-Proline [cytosol] + 0.03327 Putrescine [cytosol] + 0.00022333 Riboflavin [cytosol] + 0.26713 L-Serine [cytosol] + 0.003787 Sulfate [cytosol] + 0.0067443 Spermidine [cytosol] + 0.023887 Sulfoquinovosyldiacylglycerol (n-C16 0) [cytosol] + 0.0027596 Sulfoquinovosyldiacylglycerol (n-C16 1) [cytosol] + 0.00052434 Sulfoquinovosyldiacylglycerol (n-C18 0) [cytosol] + 0.0030684 Sulfoquinovosyldiacylglycerol (n-C18 1) [cytosol] + 0.0030684 Sulfoquinovosyldiacylglycerol (n-C18 1) [cytosol] + 0.0081564 Sulfoquinovosyldiacylglycerol (n-C18 2) [cytosol] + 0.00025246 Sulfoquinovosyldiacylglycerol (n-C18 3) [cytosol] + 0.00034956 Sulfoquinovosyldiacylglycerol (n-C18 3) [cytosol] + 1e-06 Sulfoquinovosyldiacylglycerol (n-C18 4) [cytosol] + 9.8267e-05 Succinyl-CoA [cytosol] + 0.00022333 5,6,7,8-Tetrahydrofolate [cytosol] + 0.25278 L-Threonine [cytosol] + 0.071297 L-Tryptophan [cytosol] + 0.13426 L-Tyrosine [cytosol] + 5.353e-05 Undecaprenyl diphosphate [cytosol] + 0.13735 UTP [cytosol] + 0.31019 L-Valine [cytosol] + 0.0029056 Zeaxanthin [cytosol] + 0.003008 Zinc [cytosol] => 53.35 ADP [cytosol] + 53.35 H+ [cytosol] + 53.3462 Phosphate [cytosol] + 0.63107 Diphosphate [cytosol]

Biomass reaction Mixotrophic Biomass Ecuation: 0.000223 10-Formyltetrahydrofolate [cytosol] + 0.000223 5-Methyltetrahydrofolate [cytosol] + 0.000279 Acetyl-CoA [cytosol] + 0.000223 Adenosylcobalamin [cytosol] + 0.39075 L-Alanine [cytosol] + 0.000223 S-Adenosyl-L-methionine [cytosol] + 0.23195 L-Arginine [cytosol] + 0.18658 L-Asparagine [cytosol] + 0.23149 L-Aspartate [cytosol] + 38.5262 ATP [cytosol] + 0.00026324 Alpha-Tocopherol [cytosol] + 1.4478e-05 Beta-Tocopherol [cytosol] + 0.004512 Calcium [cytosol] + 0.0034222 Beta-Carotene [cytosol] + 0.021191 Chlorophyll a [cytosol] + 0.000223 Chorismate [cytosol] + 0.0001675 Coenzyme A [cytosol] + 0.0030293 Co2+ [cytosol] + 0.1241 CTP [cytosol] + 0.003008 Copper [cytosol] + 0.045834 L-Cysteine [cytosol] + 0.026311 DATP [cytosol] + 0.024022 DCTP [cytosol] + 0.020767 Digalactosyl-diacylglycerol(n-C16) [cytosol] + 0.0015338 Digalactosyl-diacylglycerol(n-C16 1) [cytosol] + 0.0003552 Digalactosyl-diacylglycerol(n-C18 0) [cytosol] + 0.00046418 Digalactosyl-diacylglycerol(n-C18 1) [cytosol] + 0.00046418 Digalactosyl-diacylglycerol(n-C18 1) [cytosol] + 0.0053017 Digalactosyl-diacylglycerol(n-C18 2) [cytosol] + 0.011532 Digalactosyl-diacylglycerol(n-C18 3) [cytosol] + 0.00015136 Digalactosyl-diacylglycerol(n-C18 3) [cytosol] + 0.00062563 Digalactosyl-diacylglycerol(n-C18 4) [cytosol] + 0.024092 DGTP [cytosol] + 0.00022376 Delta-Tocopherol [cytosol] + 0.026402 DTTP [cytosol] + 0.0025182 Echinenone [cytosol] + 0.0002233 Flavin adenine dinucleotide oxidized [cytosol] + 0.006816 Fe2+ [cytosol] + 0.006816 Iron (Fe3+) [cytosol] + 0.0016142 Gamma-Carotene [cytosol] + 0.25602 L-Glutamine [cytosol] + 0.27871 L-Glutamate [cytosol] + 0.33982 Glycine [cytosol] + 0.000223 Reduced glutathione [cytosol] + 1.4478e-05 Gamma-Tocopherol [cytosol] + 0.13259 GTP [cytosol] + 33.7899 H2O [cytosol] + 0.000223 Heme A C49H55FeN4O6 [cytosol] + 0.000223 Heme O [cytosol] + 0.085649 L-Histidine [cytosol] + 0.28889 L-Isoleucine [cytosol] + 0.1692 Potassium [cytosol] + 0.52501 L-Leucine [cytosol] + 0.025228 Lipid A Disaccharide [cytosol] + 0.1926 L-Lysine [cytosol] + 3.1267e-05 Malonyl CoA [cytosol] + 0.090279 L-Methionine [cytosol] + 0.0075733 Magnesium [cytosol] + 0.030329 1,2-Diacyl-3-beta-D-galactosyl-sn-glycerol (n-C16) [cytosol] + 0.0017653 1,2-Diacyl-3-beta-D-galactosyl-sn-glycerol (n-C16 1) [cytosol] + 7.8137e-05 1,2-Diacyl-3-beta-D-galactosyl-sn-glycerol (n-C18 0) [cytosol] + 0.00072349 1,2-Diacyl-3-beta-D-galactosyl-sn-glycerol (n-C18 1) [cytosol] + 0.00072349 1,2-Diacyl-3-beta-D-galactosyl-sn-glycerol (n-C18 1) [cytosol] + 0.0096572 1,2-Diacyl-3-beta-D-galactosyl-sn-glycerol (n-C18 2) [cytosol] + 0.014397 1,2-Diacyl-3-beta-D-galactosyl-sn-glycerol (n-C18 3) [cytosol] + 7.2349e-05 1,2-Diacyl-3-beta-D-galactosyl-sn-glycerol (n-C18 3) [cytosol] + 0.00043409 1,2-Diacyl-3-beta-D-galactosyl-sn-glycerol (n-C18 4) [cytosol] + 0.0002233 5,10-Methylenetetrahydrofolate [cytosol] + 0.003029 Manganese [cytosol] + 0.0030293 Molybdate [cytosol] + 0.003787 Sodium [cytosol] + 0.0017867 Nicotinamide adenine dinucleotide [cytosol] + 4.4667e-05 Nicotinamide adenine dinucleotide - reduced [cytosol] + 0.00011167 Nicotinamide adenine dinucleotide phosphate [cytosol] + 0.000335 Nicotinamide adenine dinucleotide phosphate - reduced [cytosol] + 0.01136 Ammonium [cytosol] + 0.025228 Peptidoglycan subunit of Synechocystis sp. PCC8603 [periplasm] + 0.0079965 Phosphatidylglycerol (dihexadecanoyl, n-C16:0) [cytosol] + 0.00013632 Phosphatidylglycerol (dihexadec-9-enoyl, n-C16:1) [cytosol] + 0.00027416 Phosphatidylglycerol (dioctadecanoyl, n-C18:0) [cytosol] + 0.00051025 Phosphatidylglycerol (dioctadec-9-enoyl, n-C18 1) [cytosol] + 0.00051025 Phosphatidylglycerol (dioctadec-11-enoyl, n-C18:1) [cytosol] + 0.0051823 Phosphatidylglycerol (dioctadec-9-12-dienoyl, n-C18 2) [cytosol] + 1e-06 Phosphatidylglycerol (dioctadec-6-9-12-trienoyl, n-C18 3) [cytosol] + 0.0012947 Phosphatidylglycerol (dioctadec-9-12-15-trienoyl, n-C18 3) [cytosol] + 1e-06 Phosphatidylglycerol (dioctadec-6-9-12-15-tetraenoyl, n-C18 4) [cytosol] + 0.18473 L-Phenylalanine [cytosol] + 0.00022333 Protoheme [cytosol] + 0.0016444 Phylloquinone [cytosol] + 0.23611 L-Proline [cytosol] + 0.03327 Putrescine [cytosol] + 0.00022333 Riboflavin [cytosol] + 0.26713 L-Serine [cytosol] + 0.003787 Sulfate [cytosol] + 0.0067443 Spermidine [cytosol] + 0.023887 Sulfoquinovosyldiacylglycerol (n-C16 0) [cytosol] + 0.0027596 Sulfoquinovosyldiacylglycerol (n-C16 1) [cytosol] + 0.00052434 Sulfoquinovosyldiacylglycerol (n-C18 0) [cytosol] + 0.0030684 Sulfoquinovosyldiacylglycerol (n-C18 1) [cytosol] + 0.0030684 Sulfoquinovosyldiacylglycerol (n-C18 1) [cytosol] + 0.0081564 Sulfoquinovosyldiacylglycerol (n-C18 2) [cytosol] + 0.00025246 Sulfoquinovosyldiacylglycerol (n-C18 3) [cytosol] + 0.00034956 Sulfoquinovosyldiacylglycerol (n-C18 3) [cytosol] + 1e-06 Sulfoquinovosyldiacylglycerol (n-C18 4) [cytosol] + 9.8267e-05 Succinyl-CoA [cytosol] + 0.00022333 5,6,7,8-Tetrahydrofolate [cytosol] + 0.25278 L-Threonine [cytosol] + 0.071297 L-Tryptophan [cytosol] + 0.13426 L-Tyrosine [cytosol] + 5.353e-05 Undecaprenyl diphosphate [cytosol] + 0.13735 UTP [cytosol] + 0.31019 L-Valine [cytosol] + 0.0029056 Zeaxanthin [cytosol] + 0.003008 Zinc [cytosol] => 38.39 ADP [cytosol] + 38.39 H+ [cytosol] + 38.3862 Phosphate [cytosol] + 0.63107 Diphosphate [cytosol]